Organism: Shewanella sediminis (strain HAW-EB3)

Sub-pathway: succinate from succinyl-CoA (ligase route)
Step 1 of 1: Succinate--CoA ligase [ADP-forming] subunit beta, gene sucC (Ssed_2812), UniProt A8FX46, EC 6.2.1.5
  succinyl-CoA + ADP + phosphate => succinate + ATP + CoA [RHEA:17661]
  succinyl-CoA + GDP + phosphate => GTP + succinate + CoA [RHEA:22120]
  Cofactors: Mg(2+)
  Function: Succinyl-CoA synthetase functions in the citric acid cycle (TCA), coupling the hydrolysis of succinyl-CoA to the synthesis of either ATP or GTP and thus represents the only step of substrate-level phosphorylation in the TCA. The beta subunit provides nucleotide specificity of the enzyme and binds the substrate succinate, while the binding sites for coenzyme A and phosphate are found in the alpha subunit.
  Evidence for the pathway: by sequence model

Pathway: tricarboxylic acid cycle (carbohydrate metabolism) in Shewanella sediminis (strain HAW-EB3).
